Curated chemical-gene interactions, Comparative Toxicogenomics Database
Organism: Mus musculus

Effects on cell and tissue processes:
- the compound promotes the reaction [INS protein results in increased establishment of protein localization to plasma membrane], in 3T3-L1 Cells (PMID 30591588)
- the compound promotes the reaction [[INS protein results in increased establishment of protein localization to plasma membrane] which affects the localization of SLC2A4 protein], in 3T3-L1 Cells (PMID 30591588)

Compound: idebenone (MeSH C036619)
